# GEMIN6
Organism: Homo sapiens
Identifier: Q8WXD5
Protein name: Gem-associated protein 6

Regulation collected from pathway and interaction resources:
FUS (RNA-binding protein FUS) activates GEMIN6 [SIGNOR; PMID 23022481]
Signalling regulators without a cited paper, each activates GEMIN6: AAAS, CLNS1A, NUP153, NUP155, NUP188, NUP205, NUP210, NUP214, NUP35, NUP42, NUP43, NUP50, NUP85, NUP88, NUP93, NUP98, POM121, PRMT5, RAE1, RANBP2, SEH1L, TPR, WDR77 [Wang]
Binding partners, no direction known: GEMIN7 [DIP, HINT, HPRD, HuRI, IntAct, Lit-BM-17, SPIKE, Wang; PMID 15939020, 12065586, 26496610, 33754639, 33961781, 16189514, 25416956, 31515488, 32296183]; SMN1 [HINT, Wang; PMID 19928837, 33961781, 35271311]; SNRPB [DIP, HINT, HPRD; PMID 15939020, 33961781, 35271311, 11748230]; SNRPD2 [DIP, HINT, HPRD, SPIKE; PMID 15939020, 35271311, 11748230, 16189514]; SNRPD3 [DIP, HPRD; PMID 15939020, 11748230]; SNRPE [DIP, HINT, HPRD, IntAct, SPIKE; PMID 15939020, 11748230, 33961781, 16189514]; SNRPF [DIP, HINT, HPRD, IntAct; PMID 15939020, 33961781, 35271311]; SNRPG [DIP, HINT, HPRD; PMID 15939020, 33961781]; STRAP [HINT, HPRD, IntAct, SPIKE; PMID 15848170, 26496610, 33961781]

Intercellular roles and location: intracellular